EC 4.2.1.132: 2-hydroxyhexa-2,4-dienoate hydratase (BRENDA)
Reaction: 4-hydroxy-2-oxohexanoate = (2Z,4Z)-2-hydroxyhexa-2,4-dienoate + H2O
Class: Lyases > Carbon-oxygen lyases > Hydro-lyases
Synonyms: TesE
KEGG pathways: Microbial metabolism in diverse environments
MetaCyc pathways: androstenedione degradation I (aerobic)

Protein in Comamonas testosteroni: formerly Pseudomonas testosteroni, gene tesE [Horinouchi 2005]
Natural substrates and products in Comamonas testosteroni: (2Z,4Z)-2-hydroxyhexa-2,4-dienoic acid + H2O -> 4-hydroxy-2-oxohexanoic acid (2-hydroxyhexa-2,4-dienoic acid is an intermediate of testosterone degradation) [Horinouchi 2005]
Substrates and products in Comamonas testosteroni: (2Z,4Z)-2-hydroxyhexa-2,4-dienoic acid + H2O -> 4-hydroxy-2-oxohexanoic acid (i.e. X5P-1, stable in enol form in methanol solution) [Horinouchi 2005]
Function in Comamonas testosteroni: metabolism (9,17-dioxo-1,2,3,4,10,19-hexanorandrostan-5-oic acid, 4-hydroxy-2-oxohexanoic acid, and 2-hydroxyhexa-2,4-dienoic acid and related enzymes are involved in testosterone degradation in strain TA441. The organism utilizes testosterone via aromatization of the A ring) [Horinouchi 2005]
Names used in Comamonas testosteroni: TesE [Horinouchi 2005]

Protein in Comamonas testosteroni TA441: formerly Pseudomonas testosteroni, gene tesE [Horinouchi 2005]
Natural substrates and products in Comamonas testosteroni TA441: (2Z,4Z)-2-hydroxyhexa-2,4-dienoic acid + H2O -> 4-hydroxy-2-oxohexanoic acid (2-hydroxyhexa-2,4-dienoic acid is an intermediate of testosterone degradation) [Horinouchi 2005]
Substrates and products in Comamonas testosteroni TA441: (2Z,4Z)-2-hydroxyhexa-2,4-dienoic acid + H2O -> 4-hydroxy-2-oxohexanoic acid (i.e. X5P-1, stable in enol form in methanol solution) [Horinouchi 2005]

References:
[Horinouchi 2005] Horinouchi, M.; Hayashi, T.; Koshino, H.; Kurita, T.; Kudo, T. Identification of 9,17-dioxo-1,2,3,4,10,19-hexanorandrostan-5-oic acid, 4-hydroxy-2-oxohexanoic acid, and 2-hydroxyhexa-2,4-dienoic acid and related enzymes involved in testosterone degradation in Comamonas testosteroni TA441 (2005), Appl. Environ. Microbiol., 71, 5275-5281.